MNXR121855: RXN-6524.c

Reaction: 2-oxoglutarate + H(+) + gibberellin A44 + O2 = CO2 + succinate + Gibberellin A38 + H2O
Mass and charge balanced.
Compounds:
- 2-oxoglutarate (MNXM1368744; chebi:16810), C5H4O5, charge -2, SMILES O=C([O-])CCC(=O)C(=O)[O-]
- H(+) (MNXM1; mnx:PROTON), H, charge 1, SMILES [H+]
- gibberellin A44 (MNXM734158; chebi:143955), C20H26O6, charge -2, SMILES C=C1C[C@]23C[C@@]1(O)CC[C@H]2[C@]1(CO)CCC[C@@](C)(C(=O)[O-])[C@H]1[C@@H]3C(=O)[O-]
- O2 (MNXM735438; chebi:15379), O2, charge 0, SMILES O=O
- CO2 (MNXM13; chebi:16526), CO2, charge 0, SMILES O=C=O
- succinate (MNXM25; chebi:30031), C4H4O4, charge -2, SMILES O=C([O-])CCC(=O)[O-]
- Gibberellin A38 (MNXM731852; chebi:175651), C20H25O6, charge -1, SMILES C=C1C[C@]23C[C@@]1(O)CC[C@H]2[C@@]12CC[C@H](O)[C@](C)(C(=O)OC1)[C@H]2[C@@H]3C(=O)[O-]
- H2O (WATER; mnx:WATER), H2O, charge 0, SMILES [H]O[H]
EC numbers: 1.14.11.-; 1.14.20

The same reaction in each source database:
- MetaCyc RXN-6524: H+ + gibberellin44 (open lactone form) + 2-oxoglutarate + dioxygen => gibberellin A38 + succinate + CO2 + H2O
- ModelSEED rxn24167 (RXN-6524.c): O2 + 2-Oxoglutarate + H+ + Gibberellin A44 diacid = H2O + CO2 + Succinate + GA38
